Relations of Homo sapiens FGA in PhosphoSitePlus, through Pathway Commons

FGA has its phosphorylation controlled by CSNK2A1 [PMID 3477999, 18088087, 23312004, 23911959, 24275569, 24719451 and 1 more].